Schematic description of kinase signaling pathways in Alzheimer’s disease
Protein kinases in neurodegenerative diseases: current understandings and implications for drug discovery. Xiaolei Wu, et al. Signal Transduct Target Ther. 2025;10(NA). PMC12056177, F7

Schematic description of kinase signaling pathways in Alzheimer’s disease. GSK3β, as one of the main kinases involved in tau phosphorylation, adds a phosphate group to the Thr231 site on tau. This process triggers tau oligomerization, NFTs formation, and participates in the regulation of the Nrf2-ARE pathway by phosphorylating Nrf2 Ser334-338 residues, thereby reducing the antioxidant capacity. The CDK5/p35 complex plays a critical role in maintaining synaptic function by modulating STAT3, synaptic components including PSD95 and DARPP32, ErbB3, BDNF/TrkB, or other regulators, while in AD, the CDK5/p35 is cleaved by Ca2+, Aβ, and calpain-1, giving rise to the abnormally hyperactive CDK5/p25 variant, promoting the pathway of cellular apoptosis, reentry into the cell cycle, and mitochondrial dysfunction. The phosphorylation of p38 MAPK exacerbates oxidative stress, decreases synaptic plasticity, and increases the release of inflammatory factors. Meanwhile, overactivated Fyn contributes to the phosphorylation of APP at Tyr682, leading to increased generation of intracellular Aβ. Fyn phosphorylation at Tyr416 causes cellular toxicity and imbalances in neural network function by modulating NMDAR, Pyk2, and eEF2. TTBK1 activates CDK5 and triggers downstream signaling, promoting NMDAR internalization and imbalanced degradation of the neural network. On the other hand, it triggers the phosphorylation of tau protein at Ser422 via calpain-1, exacerbating tau aggregation. In the progression of AD, the reduced activity of AMPK increases the phosphorylation level of mTOR. This, in turn, hinders autophagy processes while concurrently enhancing Aβ generation. The downregulation of PKA expression in AD pathology leads to decreased activation of both SIRT1 and CREB, increasing Aβ production and synaptic plasticity vulnerability. CK1 abnormalities not only regulate the transmission of their inherent signals but also wield regulatory influence over the downstream signaling pathways of crucial kinases such as GSK3β and CDK5. This intricate interplay between kinases forms an interconnected regulatory network that functions in AD. This figure was created with BioRender.com

Automatic matches of the figure's words to Homo sapiens gene names (unchecked): SIRT1, APP, EEF2, BACE1, ADAM10, FYN, BDNF, MTOR, STAT3, GSK3B, ERBB3, CDK5, ATM, TTBK1, CDC25C, CDC25A, CDC25B, HDAC1, BAX
